SERPINB9: pathway-derived functional interactions
Reactome functional interaction network. Organism: Homo sapiens.

- SERPINB9 is acted on by [expression control] ESR1.